ADSL (adenylosuccinate lyase)
Signalling relations curated in SPIKE. Organism: Homo sapiens.

- Upstream: MYC activates (+) ADSL by transcription regulation. MYC putative target genes [Zeller 2006, PMID 17093053]